Regulon: MurR regulon
Organism: Bacillus pumilus SAFR-032
Source: RegPrecise 3
Regulator type: Transcription factor
Regulation mode: repressor
Size: 6 genes in 1 operons
Method: comparative genomics reconstruction; positions are relative to the first gene's start codon
Biological process: N-acetylmuramate utilization
Effector: N-acetylmuramate-6-phosphate
Regulator family: RpiR
Regulator locus tag: BPUM_0157
Regulog: MurR - Bacillales

Regulated operons:
Operon murQ-murR-ybbF-amiE-nagZ-ybbC
  Site: CTGAAATATAATTTCAG at -90 (score 6.2)
  murQ (BPUM_0158): N-acetylmuramic acid 6-phosphate etherase (EC 4.2.-.-)
  murR (BPUM_0157): Transcriptional regulator of muropeptide rescue pathway operon, RpiR family
  ybbF (BPUM_0156): PTS system, MurNAc-specific IIBC component (EC 2.7.1.69)
  amiE (BPUM_0155): Amidase of hydrolyzes the N-acetylmuramyl- L-Ala bond of MurNAc peptides
  nagZ (BPUM_0154): Beta--N-acetylglucosaminidase
  ybbC (BPUM_0153): Hypothetical protein
